CMP-3-deoxy-D-manno-octulosonate biosynthesis in Porphyromonas gingivalis (strain ATCC 33277 / DSM 20709 / CIP 103683 / JCM 12257 / NCTC 11834 / 2561)

Class: Nucleotide-sugar biosynthesis

Sub-pathway: CMP-3-deoxy-D-manno-octulosonate from 3-deoxy-D-manno-octulosonate and CTP
Step 1 of 1: 3-deoxy-manno-octulosonate cytidylyltransferase, gene kdsB (PGN_1750), UniProt B2RLM4, EC 2.7.7.38
  3-deoxy-alpha-D-manno-oct-2-ulosonate + CTP = CMP-3-deoxy-beta-D-manno-octulosonate + diphosphate [RHEA:23448]
  Location: Cytoplasm
  Evidence for the pathway: by sequence model
